D4-GDI Signaling Pathway
Source: PathBank, through Pathway Commons. Organism: Homo sapiens.
These relations were computed from reaction records, so a cited paper may support only one of the underlying steps.

Relations between its molecules:
- PRF1 changes the state of GZMB [PMID 10567584, 21685908].
- PRF1 controls transport of GZMB [PMID 10567584, 21685908].
- Found in complexes with one another: ARHGAP32, ARHGDIB.
- APAF1 interacts with CASP9 [PMID 9390557, 9488720, 9539746, 9878060, 9922454, 10206961 and 16 more]; CYCS [PMID 9267021, 10206961, 16979168].
- ARHGAP32 interacts with ARHGAP5, ARHGDIB, CASP1, CASP3.
- ARHGAP5 interacts with ARHGDIB.
- ARHGDIB interacts with CASP1, JUN; CASP3 [PMID 8626669, 18723680].
- CASP1 interacts with CASP3 [PMID 8044845].
- CASP10 interacts with CASP3 [PMID 8755496, 8962078].
- CASP3 interacts with CASP8 [PMID 8962078, 11437602, 11832478, 15254227, 18669646]; CASP9 [PMID 1067155, 11230124, 11242052, 15507451, 15941357, 17437405 and 3 more]; GZMB [PMID 9233763, 17008916, 17283187]; PARP1 [PMID 7596430, 8642305, 9875225, 15186778, 17167422, 18723680 and 4 more].

Genes (14): APAF1, ARHGAP32, ARHGAP5, ARHGDIB, CASP1, CASP10, CASP3, CASP8, CASP9, CYCS, GZMB, JUN, PARP1, PRF1